tetradecenoate (cpd15298) in ModelSEED biochemistry

formula C14H25O2, charge -1, mass 225.0

Synonyms: tetradecenoate (n-C14:1)

BiGG ttdcea

Formed in:
- H2O + Tetradecenoyl-ACP <=> ACP + tetradecenoate (rxn08435, EC 3.1.2.14)
- H2O + Tetradecenoyl-CoA <=> CoA + 2 H+ + tetradecenoate (rxn08442)
- H2O + 1-tetradec-7-enoyl-sn-glycerol 3-phosphate <=> 2 H+ + Glycerol-3-phosphate + tetradecenoate (rxn08798, EC 3.1.1.5)
- H2O + 1-Acyl-sn-glycero-3-phosphoethanolamine tetradec-7-enoyl <=> H+ + Glycerophosphoethanolamine + tetradecenoate (rxn08805, EC 3.1.1.5)
- H2O + 1-Acyl-sn-glycero-3-phosphoglycerol tetradec-7-enoyl <=> H+ + Glycerophosphoglycerol + tetradecenoate (rxn08812, EC 3.1.1.5)
- H2O + 2-tetradec-7-enoyl-sn-glycerol 3-phosphate <=> 2 H+ + Glycerol-3-phosphate + tetradecenoate (rxn08819, EC 3.1.1.5)
- H2O + 2-Acyl-sn-glycero-3-phosphoethanolamine tetradec-7-enoyl <=> H+ + Glycerophosphoethanolamine + tetradecenoate (rxn08840, EC 3.1.1.5)
- H2O + 2-Acyl-sn-glycero-3-phosphoglycerol tetradec-7-enoyl <=> H+ + Glycerophosphoglycerol + tetradecenoate (rxn08847, EC 3.1.1.5)
- H2O + 1,2-ditetradec-7-enoyl-sn-glycerol 3-phosphate <=> H+ + tetradecenoate + 2-tetradec-7-enoyl-sn-glycerol 3-phosphate (rxn09125, EC 3.1.1.32)
- H2O + phosphatidylethanolamine ditetradec-7-enoyl <=> H+ + tetradecenoate + 2-Acyl-sn-glycero-3-phosphoethanolamine tetradec-7-enoyl (rxn09132, EC 3.1.1.32)
- H2O + Phosphatidylglycerol ditetradec-7-enoyl <=> H+ + tetradecenoate + 2-Acyl-sn-glycero-3-phosphoglycerol tetradec-7-enoyl (rxn09139, EC 3.1.1.32)
- H2O + 1,2-ditetradec-7-enoyl-sn-glycerol 3-phosphate <=> H+ + tetradecenoate + 1-tetradec-7-enoyl-sn-glycerol 3-phosphate (rxn09146, EC 3.1.1.4)
- H2O + phosphatidylethanolamine ditetradec-7-enoyl <=> H+ + tetradecenoate + 1-Acyl-sn-glycero-3-phosphoethanolamine tetradec-7-enoyl (rxn09153, EC 3.1.1.4)
- H2O + Phosphatidylglycerol ditetradec-7-enoyl <=> H+ + tetradecenoate + 1-Acyl-sn-glycero-3-phosphoglycerol tetradec-7-enoyl (rxn09160, EC 3.1.1.4)
- tetradecenoate [inside] <=> tetradecenoate [outside] (rxn09332)
- H2O + Lecithin <=> H+ + 0.36 Palmitate + 0.02 Myristic acid + 0.07 hexadecenoate + 0.5 octadecenoate + 0.05 tetradecenoate + acyl-glycerophosphocholine (rxn10079)
- H2O + Phospatidylglycerol (Ecoli) <=> H+ + 0.36 Palmitate + 0.02 Myristic acid + 0.07 hexadecenoate + 0.5 octadecenoate + 0.05 tetradecenoate + acyl-glycerophosphoglycerol (rxn10080)
- H2O + Phosphatidylethanolamine (Ecoli) <=> H+ + 0.36 Palmitate + 0.02 Myristic acid + 0.07 hexadecenoate + 0.5 octadecenoate + 0.05 tetradecenoate + acyl-glycerophosphoethanolamine (rxn10081)
- H2O + acyl-glycerophosphoglycerol <=> H+ + 0.36 Palmitate + Glycerophosphoglycerol + 0.02 Myristic acid + 0.07 hexadecenoate + 0.5 octadecenoate + 0.05 tetradecenoate (rxn10082)
- H2O + acyl-glycerophosphoethanolamine <=> H+ + 0.36 Palmitate + Glycerophosphoethanolamine + 0.02 Myristic acid + 0.07 hexadecenoate + 0.5 octadecenoate + 0.05 tetradecenoate (rxn10083)
- H2O + acyl-glycerophosphocholine <=> H+ + 0.36 Palmitate + Glycerophosphocholine + 0.02 Myristic acid + 0.07 hexadecenoate + 0.5 octadecenoate + 0.05 tetradecenoate (rxn10084)
- 3 NADPH + O2 + 4 H+ + Malonyl-CoA + ddca <=> 3 H2O + 3 NADP + CoA + CO2 + tetradecenoate (rxn13281)
Consumed in:
- ATP + tetradecenoate + 2-Acyl-sn-glycero-3-phosphoethanolamine tetradec-7-enoyl <=> PPi + AMP + phosphatidylethanolamine ditetradec-7-enoyl (rxn07948, EC 2.3.1.40)
- ATP + tetradecenoate + 2-Acyl-sn-glycero-3-phosphoglycerol tetradec-7-enoyl <=> PPi + AMP + Phosphatidylglycerol ditetradec-7-enoyl (rxn07962, EC 2.3.1.40)
- ATP + ACP + tetradecenoate <=> PPi + AMP + H+ + Tetradecenoyl-ACP (rxn08015, EC 6.2.1.20)
- ATP [inside] + CoA [inside] + H+ [inside] + tetradecenoate [outside] <=> PPi [inside] + AMP [inside] + Tetradecenoyl-CoA [inside] (rxn08451, EC 6.2.1.3)
- ATP + CoA + H+ + tetradecenoate <=> PPi + AMP + Tetradecenoyl-CoA (rxn09451)